Reaction: Unknown + NH4(+) = beta-(5-pyrimidinyl)-alanine
Not balanced or not checked.

The same reaction in each source database:
- SABIO-RK: beta-(5-pyrimidinyl)-alanine = Unknown + NH3

Names: phenylalanine ammonia-lyase
EC numbers: 4.3.1.24 (phenylalanine ammonia-lyase)
Source identifiers: SABIO-RK 11595
MetaNetX MNXR130628
